sch210972 (cpd35656) in ModelSEED biochemistry

formula C25H33NO6, charge -2, mass 443.539; SMILES C/C=C(/C)[C@@H]1C=C[C@@H]2C[C@H](C)C[C@H](C)[C@H]2[C@@H]1/C([O-])=C1/C(=O)N[C@H](CC(C)(O)C(=O)[O-])C1=O; InChIKey AVZATKWNGXCSDN-ACGPJVOLSA-L

MetaCyc CPD-18285

Formed in:
- 3-[(2R)-3,5-dioxo-4-[(2E.4S,6S,8E,10E,12E)-4,6,12-trimethyltetradeca-2,8,10,12-tetraenoyl]pyrrolidin-2-yl]-2-hydroxy-2-methylpropanoate <=> sch210972 (rxn42046)
- (2S)-3-[(2S)-3,5-dioxo-4-[(2E,4R,6R,8E,10E,12E)-4,6,12-trimethyltetradeca-2,8,10,12-tetraenoyl]pyrrolidin-2-yl]-2-hydroxy-2-methylpropanoate => sch210972 (rxn59864)